Organism: Clostridiales bacterium 1_7_47_FAA
Source: RegPrecise 3
Regulator type: Transcription factor
Regulation mode: repressor
Size: 4 genes in 2 operons
Method: comparative genomics reconstruction; positions are relative to the first gene's start codon

Regulated operons:
- nrdD2-Cbac1_010100017119. Sites: ACACAATATCTAGTTT at -144 (score 5); ACACAAAATGTTATAC at -127 (score 4.1). Genes: nrdD2 (Cbac1_010100017114): Oxygen-sensitive ribonucleoside-triphosphate reductase (EC 1.17.4.2); Cbac1_010100017119: hypothetical protein.
- nrdD-nrdG. Sites: ATACATCCTATCGTAT at -173 (score 3.8); ACACAACATTTAGTGC at -141 (score 4.8). Genes: nrdD (Cbac1_010100006828): Ribonucleotide reductase of class III (anaerobic), large subunit (EC 1.17.4.2); nrdG (Cbac1_010100006823): anaerobic ribonucleoside-triphosphate reductase activating protein.

Regulon: NrdR regulon
Biological process: Deoxyribonucleotide biosynthesis
Effector: Deoxyribonucleotides
Regulator family: NrdR
Regulator locus tag: Cbac1_010100025137
Regulog: NrdR - Clostridia-3
